Regulated entity: RPL26
Type: protein
Organism: Homo sapiens
Identifier: P61254
Protein name: Large ribosomal subunit protein uL24

Curated causal relations that act on it:
- MDM2 (E3 ubiquitin-protein ligase Mdm2) destabilizes RPL26 by ubiquitination.
  Evidence (PMID 18951086; Homo sapiens): In addition, Mdm2 ubiquitylates L26, leading to its proteasome-mediated degradation. We now report that Mdm2 regulates p53 levels also by targeting ribosomal protein L26.